An enzyme

[Reaction]
  (1) 3-epi-6-deoxocathasterone + [reduced NADPH---hemoprotein reductase] + O2 = 6-deoxotyphasterol + [oxidized NADPH---hemoprotein reductase] + H2O
  (2) (22S,24R)-22-hydroxy-5alpha-ergostan-3-one + [reduced NADPH---hemoprotein reductase] + O2 = 3-dehydro-6-deoxoteasterone + [oxidized NADPH---hemoprotein reductase] + H2O

[Reactions in KEGG]
  22alpha-Hydroxy-campesterol + [Reduced NADPH---hemoprotein reductase] + Oxygen <=> (22R,23R)-22,23-Dihydroxycampesterol + [Oxidized NADPH---hemoprotein reductase] + H2O (R07786)
  (22S)-22-Hydroxycampest-4-en-3-one + [Reduced NADPH---hemoprotein reductase] + Oxygen <=> (22R,23R)-22,23-Dihydroxy-campest-4-en-3-one + [Oxidized NADPH---hemoprotein reductase] + H2O (R07787)
  3-epi-6-Deoxocathasterone + [Reduced NADPH---hemoprotein reductase] + Oxygen <=> 6-Deoxotyphasterol + [Oxidized NADPH---hemoprotein reductase] + H2O (R07792)
  22alpha-Hydroxy-5alpha-campestan-3-one + [Reduced NADPH---hemoprotein reductase] + Oxygen <=> 3-Dehydro-6-deoxoteasterone + [Oxidized NADPH---hemoprotein reductase] + H2O (R07791)

[Substrates]
  3-epi-6-deoxocathasterone; [reduced NADPH---hemoprotein reductase]; O2; (22S,24R)-22-hydroxy-5alpha-ergostan-3-one

[Products]
  6-deoxotyphasterol; [oxidized NADPH---hemoprotein reductase]; H2O; 3-dehydro-6-deoxoteasterone

[Pathways]
  Brassinosteroid biosynthesis (map00905)
  Metabolic pathways (map01100)
  Biosynthesis of secondary metabolites (map01110)

Name of this enzyme: 22alpha-hydroxysteroid 23-monooxygenase
EC 1.14.14.147
Class: Oxidoreductases > Acting on paired donors, with incorporation or reduction of molecular oxygen > With reduced flavin or flavoprotein as one donor, and incorporation of one atom of oxygen into the other donor
Systematic name: 22alpha-hydroxysteroid,[reduced NADPH---hemoprotein reductase]:oxygen oxidoreductase (C-23-hydroxylating)
Also called: cytochrome P450 90C1; CYP90D1; CYP90C1; 3-epi-6-deoxocathasterone,[reduced NADPH---hemoprotein reductase]:oxygen oxidoreductase (C-23-hydroxylating); 3-epi-6-deoxocathasterone 23-monooxygenase

[Comment]
  A cytochrome P-450 (heme-thiolate) protein involved in brassinosteroid biosynthesis in plants. The enzyme has a relaxed substrate specificity, and C-23 hydroxylation can occur at different stages in the pathway. In Arabidopsis thaliana two isozymes, encoded by the CYP90C1 and CYP90D1 genes, have redundant activities.

[Orthologs]
  3-epi-6-deoxocathasterone 23-monooxygenase (CYP90C1, ROT3, K12637): Arabidopsis ROT3
  3-epi-6-deoxocathasterone 23-monooxygenase (CYP90D1, K12638): Arabidopsis CYP90D1

[History]
  EC 1.14.14.147 created 2010 as EC 1.14.13.112, transferred 2018 to EC 1.14.14.147, modified 2022

[References]
  Kim GT et al. CYP90C1 and CYP90D1 are involved in different steps in the brassinosteroid biosynthesis pathway in Arabidopsis thaliana. Plant J 41:710-21 (2005) PMID:15703058
  Ohnishi T et al. C-23 hydroxylation by Arabidopsis CYP90C1 and CYP90D1 reveals a novel shortcut in brassinosteroid biosynthesis. Plant Cell 18:3275-88 (2006) PMID:17138693
